Reaction: NADH (MNXM10) + Ferredoxin (reduced form 4:2) (MNXM145542) + 2 NADP(+) (MNXM5) = Ferredoxin (oxidized form 4:2) (MNXM145541) + 2 NADPH (MNXM738702) + NAD(+) (MNXM8)
Not balanced or not checked.
Compounds:
- NADH (MNXM10; chebi:57945), C21H27N7O14P2, charge -2, SMILES NC(=O)C1=CN([C@@H]2O[C@H](COP(=O)([O-])OP(=O)([O-])OC[C@H]3O[C@@H](N4C=NC5=C4N=CN=C5N)[C@H](O)[C@@H]3O)[C@@H](O)[C@H]2O)C=CC1
- Ferredoxin (reduced form 4:2) (MNXM145542; biggM:fdxr_42)
- NADP(+) (MNXM5; chebi:58349), C21H25N7O17P3, charge -3, SMILES NC(=O)C1=CC=C[N+]([C@@H]2O[C@H](COP(=O)([O-])OP(=O)([O-])OC[C@H]3O[C@@H](N4C=NC5=C4N=CN=C5N)[C@H](OP(=O)([O-])[O-])[C@@H]3O)[C@@H](O)[C@H]2O)=C1
- Ferredoxin (oxidized form 4:2) (MNXM145541; biggM:fdxo_42)
- NADPH (MNXM738702; chebi:57783), C21H26N7O17P3, charge -4, SMILES NC(=O)C1=CN([C@@H]2O[C@H](COP(=O)([O-])OP(=O)([O-])OC[C@H]3O[C@@H](N4C=NC5=C4N=CN=C5N)[C@H](OP(=O)([O-])[O-])[C@@H]3O)[C@@H](O)[C@H]2O)C=CC1
- NAD(+) (MNXM8; chebi:57540), C21H26N7O14P2, charge -1, SMILES NC(=O)C1=CC=C[N+]([C@@H]2O[C@H](COP(=O)([O-])OP(=O)([O-])OC[C@H]3O[C@@H](N4C=NC5=C4N=CN=C5N)[C@H](O)[C@@H]3O)[C@@H](O)[C@H]2O)=C1

The same reaction in each source database:
- BiGG: Nicotinamide adenine dinucleotide + 2 Nicotinamide adenine dinucleotide phosphate - reduced + Ferredoxin (oxidized form 4:2) = H+ + Nicotinamide adenine dinucleotide - reduced + 2 Nicotinamide adenine dinucleotide phosphate + Ferredoxin (reduced form 4:2)

Names: Ferredoxin : nadp reductase

Source identifiers: BiGG FRNDPR2r
MetaNetX MNXR99648
